3-phenoxybenzylalcohol
Homo sapiens, Comparative Toxicogenomics Database, MeSH C064809

3-phenoxybenzylalcohol results in decreased expression of mRNA:
- ESR1 (PMID 20397420)

3-phenoxybenzylalcohol results in increased expression of mRNA:
- TFF1 (PMID 20397420)

Interactions in context:
- 3-phenoxybenzylalcohol inhibits the reaction [[6-fluorotestosterone co-treated with Norgestrel] binds to and results in increased activity of AR protein] (PMID 33049310)
- CYP2C19 protein results in increased abundance of 3-phenoxybenzylalcohol (PMID 24548679)
- CYP3A4 protein results in increased abundance of 3-phenoxybenzylalcohol (PMID 24548679)
- 3-phenoxybenzylalcohol binds to and results in increased activity of ESR1 protein (PMID 16395479, 33049310)
- 3-phenoxybenzylalcohol binds to and results in increased activity of ESR2 protein (PMID 33049310)
- 3-phenoxybenzylalcohol binds to and results in increased activity of NR1I2 protein (PMID 33049310)
- 3-phenoxybenzylalcohol binds to and results in increased activity of PPARG protein (PMID 33049310)
